Organism: Pseudomonadaceae
Source: RegPrecise 3
Regulator type: Transcription factor
Regulation mode: activator (repressor)
Genomes: Azotobacter vinelandii AvOP (1 genes); Pseudomonas putida KT2440 (4 genes); Pseudomonas aeruginosa PAO1 (4 genes); Pseudomonas fluorescens Pf-5 (3 genes); Pseudomonas syringae pv. tomato str. DC3000 (3 genes); Pseudomonas stutzeri A1501 (7 genes); Pseudomonas entomophila L48 (3 genes); Pseudomonas mendocina ymp (3 genes)
Most common sites: ACCTTGCCTGCGTGGCAAGGT, ACCTTGCCCGGGGGGCAAGCT, ACCTTGTCCTGATGGCAAGCT, ACCTTGTCATCGTGTCAAGGT, ACCTTGACACGATGTCAAGGC, ACCTTGCCAAGGTGTCAAGGT

Regulated gene orthologs, most conserved first:
- copZ (Copper chaperone): 7 of 8 genomes (Avin_10070, PP0588, PFL_0712, PSPTO0752, PST_3612, PSEEN0671, Pmen_0823)
- copA (Copper-translocating P-type ATPase (EC 3.6.3.4)): 7 of 8 genomes (PP0586, PA3920, PFL_0710, PSPTO0750, PST_3613, PSEEN0669, Pmen_0821)
- cueR (Copper-responsive transcriptional regulator, MerR family): 5 of 8 genomes (PP0585, PFL_0709, PSPTO0749, PST_3614, PSEEN0668)
- copZ2 (Copper chaperone): 2 of 8 genomes (PP5393, PST_3386)
- PA3521 (RND efflux system, outer membrane protein): 1 of 8 genomes (PA3521)
- copG (Predicted metal-binding protein): 1 of 8 genomes (PST_3385)

Regulog: CueR - Pseudomonadaceae
Biological process: Copper resistance
Effector: Copper ion, (Cu+)
Regulator family: MerR
